Protein: ZNF148 (zinc finger protein 148)
Species: Homo sapiens
Database: PhosphoSitePlus regulatory sites
Protein type: C2H2-type zinc finger protein; DNA-binding; Transcription, coactivator/corepressor
UniProt: Q9UQR1

Modified sites with a known effect (2):
- K115 sumoylation: LNVPISVkQEITFTD | process: transcription, inhibited | PMID 17940278
- K356 sumoylation: YSSSTKVkDEYMVAE | process: transcription, inhibited | PMID 17940278
